# Procollagen-lysine,2-oxoglutarate 5-dioxygenase 1 (gene PLOD1, UniProt O77588, BMDBP00682)

Organism: Bos taurus
Type: enzyme
EC: 1.14.11.4
General function: Involved in iron ion binding
Specific function: Part of a complex composed of PLOD1, P3H3 and P3H4 that catalyzes hydroxylation of lysine residues in collagen alpha chains and is required for normal assembly and cross-linkling of collagen fibrils (By similarity). Forms hydroxylysine residues in -Xaa-Lys-Gly- sequences in collagens (By similarity). These hydroxylysines serve as sites of attachment for carbohydrate units and are essential for the stability of the intermolecular collagen cross-links (By similarity).

## Associated metabolites
L-Lysine; Oxoglutaric acid; Succinic acid; Iron